Pathway figure: Pathways associated with long-term potentiation in the pre-and post-synaptic membrane
Paper: Maternal Gastrointestinal Nematode Infection Up-regulates Expression of Genes Associated with Long-Term Potentiation in Perinatal Brains of Uninfected Developing Pups. Manjurul Haque, et al. Sci Rep. 2019;9:4165. PMC6414690, Figure 1

Caption: Schematic of pathways associated with long-term potentiation in the pre-and post-synaptic membrane. Binding of Wnt5a to surface receptors on the pre-synaptic cell membrane (initiation of the Wnt signaling pathway) leads to mobilization of Ca2+ from intracellular stores (initiation of Ca2+ signaling pathway) and expression of N-methyl-D-aspartic acid receptors (NMDARs) on both pre-synaptic and postsynaptic membranes (initiation of the glutamatergic synapse pathway). Expression of NMDARs on the post-synaptic membrane facilitates the entry of Ca2+ which in turn activates calcium-calmodulin dependent protein kinase II (CaMKII) and mitogen-activated protein kinases (MAPKs) (initiation of the MAPK signaling pathway). Together NMDARs and MAPK lead to phosphorylation and translocation of α-amino-3-hydrozy-5-methylisoxazole-4-propionic acid receptors (AMPARs) to the post synaptic membrane where they increase synaptic conductance leading to long- term potentiation.
